lucidenic acid Q
Mus musculus, Comparative Toxicogenomics Database, MeSH C482769

Lucidenic acid Q analog results in increased expression of protein:
- Hmox1 (PMID 25239868)

Effects on cell and tissue processes:
- lucidenic acid Q analog inhibits the reaction [Lipopolysaccharides results in increased nitric oxide biosynthetic process], in Macrophages, Cell Line, Tumor (PMID 25239868)
- tin protoporphyrin IX inhibits the reaction [lucidenic acid Q analog inhibits the reaction [Lipopolysaccharides results in increased nitric oxide biosynthetic process]], in Macrophages, Cell Line, Tumor (PMID 25239868)
